MNXR135041: R00313

Reaction: Catalase (MNXM10894) = Heme (MNXM78362)
Not balanced or not checked.

The same reaction in each source database:
- ModelSEED rxn05810 (R00313): Heme = Catalase
